TRNA-queuosine biosynthesis in Synechococcus sp. (strain CC9311)

Class: tRNA modification

Member: S-adenosylmethionine:tRNA ribosyltransferase-isomerase, gene queA (sync_0619), UniProt Q0ICI5, EC 2.4.99.17
  7-aminomethyl-7-carbaguanosine(34) in tRNA + S-adenosyl-L-methionine = epoxyqueuosine(34) in tRNA + adenine + L-methionine + 2 H(+) [RHEA:32155]
  Location: Cytoplasm
  Evidence for the pathway: by sequence model
Member: Queuine tRNA-ribosyltransferase, gene tgt (sync_0284), UniProt Q0IDF3, EC 2.4.2.29
  7-aminomethyl-7-carbaguanine + guanosine(34) in tRNA = 7-aminomethyl-7-carbaguanosine(34) in tRNA + guanine [RHEA:24104]
  Cofactors: Zn(2+)
  Evidence for the pathway: by sequence model
